sodium arsenite
Mesocricetus auratus, Comparative Toxicogenomics Database, MeSH C017947

Sodium arsenite results in increased expression of protein modified form:
- DNM1L, EIF2S1 (PMID 28241074)

Sodium arsenite results in decreased expression of:
- HNF1A, HNF4A (PMID 23052196)

Sodium arsenite results in decreased methylation of 5' UTR:
- HRAS, MYC (PMID 12115494)

Sodium arsenite results in increased expression of mRNA:
- HRAS, MYC (PMID 12115494)

Sodium arsenite results in increased phosphorylation of protein:
- EIF2S1 (PMID 25268112)

Effects on cell and tissue processes:
- [AIFM1 protein results in increased cellular response to virus] inhibits the reaction [sodium arsenite results in increased positive regulation of stress granule assembly], in Kidney, Cell Line (PMID 28241074)
- [ATF4 protein results in increased cellular response to virus] inhibits the reaction [sodium arsenite results in increased positive regulation of stress granule assembly], in Kidney, Cell Line (PMID 28241074)
- [Buthionine Sulfoximine results in decreased cellular response to virus] promotes the reaction [sodium arsenite results in increased positive regulation of stress granule assembly], in Kidney, Cell Line (PMID 28241074)
- [NFE2L2 protein results in increased cellular response to virus] inhibits the reaction [sodium arsenite results in increased positive regulation of stress granule assembly], in Kidney, Cell Line (PMID 28241074)
- [Enzymes and Coenzymes results in increased cleavage of EIF3G1 protein] inhibits the reaction [sodium arsenite results in decreased IRES-dependent viral translational initiation], in Kidney, Cell Line (PMID 25268112)
- [sodium arsenite results in increased phosphorylation of EIF2S1 protein] which results in decreased IRES-dependent viral translational initiation, in Kidney, Cell Line (PMID 25268112)
- sodium arsenite results in increased negative regulation of cellular senescence, in Embryo, Mammalian, Cells, Cultured (PMID 12115494)
- sodium arsenite results in increased negative regulation of mitochondrion organization, in Kidney, Cell Line (PMID 28241074)
- sodium arsenite results in increased negative regulation of translation, in Kidney, Cell Line (PMID 28241074)
- [sodium arsenite results in increased phosphorylation of EIF2S1 protein] which results in increased negative regulation of translational initiation in response to stress, in Kidney, Cell Line (PMID 25268112)
- sodium arsenite results in increased positive regulation of mitochondrial fission, in Kidney, Cell Line (PMID 28241074)
- Acetylcysteine inhibits the reaction [sodium arsenite results in increased positive regulation of stress granule assembly], in Kidney, Cell Line (PMID 28241074)
- sodium arsenite results in increased positive regulation of stress granule assembly, in Kidney, Cell Line (PMID 28241074)
